Reaction: 7-phospho-2-dehydro-3-deoxy-D-arabino-heptonate (MNXM1219) [side 1] = 7-phospho-2-dehydro-3-deoxy-D-arabino-heptonate (MNXM1219) [side 2]
Mass and charge balanced. Transport between compartments.

The same reaction in each source database:
- BiGG: 2-Dehydro-3-deoxy-D-arabino-heptonate 7-phosphate [mitochondrion] = 2-Dehydro-3-deoxy-D-arabino-heptonate 7-phosphate [cytosol]
- ModelSEED: DAHP [inside] = DAHP [outside]

Names: 2 Dehydro 3 deoxy D arabino heptonate7 phohsphate mitochondrial transport via diffusion; 2-Dehydro-3-deoxy-D-arabino-heptonate7-phohsphate mitochondrial transport via diffusion; 2-Dehydro-3-deoxy-D-arabino-heptonate7-phohsphate transport via diffusion; 2DDA7Ptm

Source identifiers: BiGG 2DDA7Ptm, ModelSEED rxn09807
MetaNetX MNXR94782
